A KEGG ortholog group

## Functional classification
* KEGG Orthology (KO) > Brite Hierarchies > Protein families: genetic information processing > Ribosome biogenesis
* KEGG Orthology (KO) > Brite Hierarchies > RNA family > Non-coding RNAs
* Ribosome biogenesis > Related small nucleolar RNAs > Box H/ACA snoRNAs > SnoRNAs act as guides for pseudouridynation
* Non-coding RNAs > Small non-coding RNA > Small nucleolar RNA

Name of this ortholog: small nucleolar RNA SNORA3
KEGG ortholog K14914
Symbol: SNORA3, ACA3

## Genes in model organisms
* Homo sapiens (human): SNORA3C, 124900180, SNORA3A, SNORA3B
* Mus musculus (house mouse): Gm24888, Gm24698, Gm22673
* Rattus norvegicus (rat): Snora3b, Snora3a

## References
* Kiss AM et al. Human box H/ACA pseudouridylation guide RNA machinery. Mol Cell Biol 24:5797-807 (2004) doi:10.1128/MCB.24.13.5797-5807.2004
